Candidate Homo sapiens genes, from OCR of the figure and alias matching: TLR4, IH, SMAD2, SMAD3, MYD88, TIRAP, BAMBI, IRAK2, IRAK1, IRAK4, SMAD4, TRAF6, NOX4, IL1B

Caption: Interactions between TGFβ-NOX4 and LPS-TLR4-mediated profibrogenic signaling in HSCs. TGF-β released from injured hepatocytes and activated KCs binds to TGF-β receptor, which, in turn, upregulates NOX4 in an Smad2/3-dependent manner in HSCs. NOX4-generated H2O2 activates collagen α1 promoter to produce type I collagen in HSCs promoting hepatic fibrosis. Gut-derived LPS binds TLR4 and activates NF-κB via MyD88/TIRAP/IRAKs/TRAF6 pathway, which, in turn, suppresses BAMBI, a TGF-β inhibitor, in HSCs. LPS/TLR4/MyD88/NF-κB signaling further propagates TGF-β/NOX4-mediated profibrogenic redox signaling via down-regulation of BAMBI in HSCs. TLR, toll-like receptor; IRAK, IL-1R-associated kinase. To see this illustration in color, the reader is referred to the web version of this article at www.liebertpub.com/ars
Paper: Role of NADPH Oxidases in Liver Fibrosis. Yong-Han Paik, et al. Antioxid Redox Signal. 2014 Jun 10;20(17):2854-2872. PMC4026397, FIG. 4.
Pathway figure: Role of NADPH Oxidases in Liver Fibrosis
